MNXR199658: reaction in the MetaNetX namespace

Reaction: S-adenosyl-L-homocysteine (MNXM1102167) + an (R)-2-methoxymalonyl-[acp] (MNXM1562603) + H(+) (MNXM1) = S-adenosyl-L-methionine (MNXM1363767) + a (2R)-2-hydroxymalonyl-[acp] (MNXM1562601)
Mass and charge balanced.
Compounds:
- S-adenosyl-L-homocysteine (MNXM1102167; chebi:57856), C14H20N6O5S, charge 0, SMILES NC1=NC=NC2=C1N=CN2[C@@H]1O[C@H](CSCC[C@H]([NH3+])C(=O)[O-])[C@@H](O)[C@H]1O
- an (R)-2-methoxymalonyl-[acp] (MNXM1562603; metacycM:2-Methoxymalonyl-ACP), C18H28N3O12PS*2, charge -2, SMILES [*]N[C@@H](COP(=O)([O-])OCC(C)(C)[C@@H](O)C(=O)NCCC(=O)NCCSC(=O)[C@H](OC)C(=O)[O-])C([*])=O
- H(+) (MNXM1; mnx:PROTON), H, charge 1, SMILES [H+]
- S-adenosyl-L-methionine (MNXM1363767; chebi:59789), C15H23N6O5S, charge 1, SMILES C[S+](CC[C@H]([NH3+])C(=O)[O-])C[C@H]1O[C@@H](N2C=NC3=C2N=CN=C3N)[C@H](O)[C@@H]1O
- a (2R)-2-hydroxymalonyl-[acp] (MNXM1562601; metacycM:2-Hydroxymalonyl-ACP), C17H26N3O12PS*2, charge -2, SMILES [*]N[C@@H](COP(=O)([O-])OCC(C)(C)[C@@H](O)C(=O)NCCC(=O)NCCSC(=O)[C@H](O)C(=O)[O-])C([*])=O
EC numbers: 2.1.1

The same reaction in each source database:
- MetaCyc RXN-22932: a (2R)-2-hydroxymalonyl-[acp] + S-adenosyl-L-methionine => an (R)-2-methoxymalonyl-[acp] + S-adenosyl-L-homocysteine + H+
